A drug

## Properties
  Formula: C53H84NO14P
  Exact mass: 989.5629
  Mol weight: 990.20

## Efficacy
  Antineoplastic, mTOR inhibitor

## Targets
  MTOR

## Pathways of the targets
  mTOR signaling pathway (hsa04150)
  Pathways in cancer (hsa05200)

## Class
  Antineoplastic
  DG01597  mTOR inhibitor

Name of this drug: Ridaforolimus (JAN/USAN/INN)
KEGG drug D08900
Also called: Deforolimus

## Classification
  Anatomical Therapeutic Chemical (ATC) classification > L ANTINEOPLASTIC AND IMMUNOMODULATING AGENTS > L01 ANTINEOPLASTIC AGENTS > L01E PROTEIN KINASE INHIBITORS > L01EG Mammalian target of rapamycin (mTOR) kinase inhibitors > L01EG03 Ridaforolimus
  Drug groups > Antineoplastic > DG01597  mTOR inhibitor
  Target-based classification of drugs > Protein kinases > Serine/threonine kinases > Other > MTOR

## Comment
  Same as: C15183
  ATC code: L01EG03

## Cross-references
  CAS: 572924-54-0
  PubChem: 96025583
  ChEBI: 79700 82677
  LigandBox: D08900
  NIKKAJI: J2.698.200F
